# 17beta-Hydroxy-7alpha,17-dimethylandrosta-1,4-dien-3-one
KEGG compound C15402
Also called: 1-Dehydro-7alpha,17-dimethyltestosterone

## Properties
Formula: C21H30O2
Exact mass: 314.2246
Mol weight: 314.46

## Cross-references
PubChem: 17396399
NIKKAJI: J2.794.362D
